Secondary metabolite biosynthesis in Escovopsis weberi

Class: Secondary metabolite biosynthesis

Member: Atrochrysone carboxyl ACP thioesterase, gene emoB, UniProt A0A0M9VUI4, EC 3.1.2.-
  (3R)-atrochrysone 2-carbonyl-[ACP] + H2O => (3R)-atrochrysone 2-carboxylate + holo-[ACP] + H(+) [RHEA:64236]
  Cofactors: Zn(2+)
  Function: Atrochrysone carboxyl ACP thioesterase; part of the gene cluster that mediates the biosynthesis of emodin, a minor compound produced during pathogenesis. Within the pathway, emoB breaks the thioester bond and releases the atrochrysone carboxylic acid from the non-reducing polyketide synthase emoG (Probable). The pathway begins with the synthesis of atrochrysone thioester by the polyketide synthase (PKS) emoG. The atrochrysone carboxyl ACP thioesterase emoF then breaks the thioester bond and releases the atrochrysone carboxylic acid from emoG. Decarboxylation by emoH and dehydration by emoM complete emodin production (Probable).
  Evidence for the pathway: curator inference (PMID:29880868)
Member: Atrochrysone carboxylic acid synthase, gene emoG, UniProt A0A0M8N4Y4, EC 2.3.1.-
  holo-[ACP] + 8 malonyl-CoA + 8 H(+) => (3R)-atrochrysone 2-carbonyl-[ACP] + 8 CO2 + 8 CoA + 2 H2O [RHEA:64232] PMID:29880868
  Cofactors: pantetheine 4'-phosphate
  Evidence for the pathway: curator inference (PMID:29880868)
Member: Decarboxylase emoH, gene emoH, UniProt A0A0M8N4S6, EC 4.1.1.-
  (3R)-atrochrysone 2-carboxylate + H(+) => (3R)-atrochrysone + CO2 [RHEA:64264]
  Function: Decarboxylase; part of the gene cluster that mediates the biosynthesis of emodin, a minor compound produced during pathogenesis. Within the pathway, mdpH-1 probably converts atrochrysone carboxylic acid to atrochrysone (Probable). The pathway begins with the synthesis of atrochrysone thioester by the polyketide synthase (PKS) emoG. The atrochrysone carboxyl ACP thioesterase emoF then breaks the thioester bond and releases the atrochrysone carboxylic acid from mdpG. Decarboxylation by emoH and dehydration by emoM complete emodin production (Probable).
  Evidence for the pathway: curator inference (PMID:29880868)
Member: Anthrone oxygenase emoM, gene emoM, UniProt A0A0M9VUJ4, EC 1.10.3.-
  emodin anthrone + O2 => emodin + H2O + H(+) [RHEA:64268]
  Location: Membrane; Multi-pass membrane protein
  Evidence for the pathway: curator inference (PMID:29880868)
